Organism: Homo sapiens
Source: UniProt family, family

Members (3):
1. MAPRE1, MAPRE2, MAPRE3

Category: MAPRE